Source: MetaCyc pathway diagram

Processes:
1. 2 1-O-galloyl-β-D-glucose => D-glucopyranose + 1-O,6-O-digalloyl-β-D-glucose
   catalysed by: β-glucogallin O-galloyltransferase (inhibited by dithioerythritol, 2-mercaptoethanol)
2. gallate + UDP-α-D-glucose => UDP + 1-O-galloyl-β-D-glucose
   catalysed by: gallate-1-β-glucosyltransferase; gallate 1-β-glucosyltransferase
3. 1-O,6-O-digalloyl-β-D-glucose + 1-O-galloyl-β-D-glucose => D-glucopyranose + 1,2,6-trikis-O-galloyl-β-D-glucose
   catalysed by: β-glucogallin dikisgalloylglucose O-galloyltransferase (needs or is activated by 1,2,3,4,6-pentagalloylglucose)
4. 2 1-O,6-O-digalloyl-β-D-glucose => 6-O-galloylglucose + 1,2,6-trikis-O-galloyl-β-D-glucose
   catalysed by: l,6-di-O-galloylglucose: 1,6-di-O-galloylglucose 2-O-galloyltransferase (inhibited by 1,2,3,4,6-pentagalloylglucose)
5. 1-O-galloyl-β-D-glucose + 1,2,6-trikis-O-galloyl-β-D-glucose => D-glucopyranose + 1,2,3,6-tetrakis-O-galloyl-β-D-glucose
   catalysed by: β-glucogallin trikisgalloylglucose O-galloyltransferase
6. 1,2,3,6-tetrakis-O-galloyl-β-D-glucose + 1-O-galloyl-β-D-glucose => D-glucopyranose + 1,2,3,4,6-pentagalloylglucose
   catalysed by: β-glucogallin tetrakisgalloylglucose O-galloyltransferase

This is the pathway pentagalloylglucose biosynthesis

Identifier: PWY-5475
